Variant: CSF2RA mutation
KEGG variant 1438v1, Homo sapiens
Type: Loss of function
Gene: CSF2RA  granulocyte-macrophage colony-stimulating factor receptor subunit alpha isoform a precursor

Variations
* mutations; OmimVar: 306250

Networks
* JAK-STAT signaling (nt06518)

Diseases
* Congenital pulmonary alveolar proteinosis (H01122)

References
* Martinez-Moczygemba M et al. Pulmonary alveolar proteinosis caused by deletion of the GM-CSFRalpha gene in the X chromosome pseudoautosomal region 1. J Exp Med 205:2711-6 (2008) PMID:18955567
